# Quinoline-3,4-diol
KEGG compound C06330
Also called: 3,4-Dihydroxyquinoline

Properties:
- Formula: C9H7NO2
- Exact mass: 161.0477
- Mol weight: 161.16

Reactions:
- Quinoline-3,4-diol + Oxygen <=> Formylanthranilate + CO (R04915, EC 1.13.11.47)
- 4-Hydroxyquinoline + Oxygen + NADH + H+ <=> Quinoline-3,4-diol + NAD+ + H2O (R05154, EC 1.14.13.62)

Cross-references:
- PubChem: 8566
- NIKKAJI: J2.761.003J
